L-proline biosynthesis in Listeria welshimeri serovar 6b (strain ATCC 35897 / DSM 20650 / CCUG 15529 / CIP 8149 / NCTC 11857 / SLCC 5334 / V8)

Class: Amino-acid biosynthesis

Sub-pathway: L-glutamate 5-semialdehyde from L-glutamate
Step 1 of 2: Glutamate 5-kinase, gene proB (lwe1279), UniProt A0AI65, EC 2.7.2.11
  L-glutamate + ATP = L-glutamyl 5-phosphate + ADP [RHEA:14877]
  Location: Cytoplasm
  Function: Catalyzes the transfer of a phosphate group to glutamate to form L-glutamate 5-phosphate.
  Evidence for the pathway: by sequence model
Step 2 of 2: Gamma-glutamyl phosphate reductase, gene proA (lwe1278), UniProt A0AI64, EC 1.2.1.41
  L-glutamate 5-semialdehyde + phosphate + NADP(+) = L-glutamyl 5-phosphate + NADPH + H(+) [RHEA:19541]
  Location: Cytoplasm
  Evidence for the pathway: by sequence model
